Selenocysteinyl-tRNA(Sec) biosynthesis in Burkholderia mallei (strain NCTC 10247)

Class: Aminoacyl-tRNA biosynthesis

Sub-pathway: L-seryl-tRNA(Sec) from L-serine and tRNA(Sec)
Step 1 of 1: Serine--tRNA ligase, gene serS (BMA10247_1986), UniProt A3MMN2, EC 6.1.1.11
  tRNA(Ser) + L-serine + ATP = L-seryl-tRNA(Ser) + AMP + diphosphate + H(+) [RHEA:12292]
  tRNA(Sec) + L-serine + ATP = L-seryl-tRNA(Sec) + AMP + diphosphate + H(+) [RHEA:42580]
  Location: Cytoplasm
  Function: Catalyzes the attachment of serine to tRNA(Ser). Is also able to aminoacylate tRNA(Sec) with serine, to form the misacylated tRNA L-seryl-tRNA(Sec), which will be further converted into selenocysteinyl-tRNA(Sec).
  Evidence for the pathway: by sequence model
